Organism: Homo sapiens
Source: TRRUST v2
Content: regulatory links found by sentence-based text mining and checked by hand

Targets, direction not stated (2):
- CAT (catalase): PMID 19763505
- AR (androgen receptor): PMID 17505060

Transcription factor: ETV1 (ETS variant transcription factor 1)
